JUNB: innate immunity interactions
Curated in InnateDB. Organism: Homo sapiens.

ATF3 interacts with JUNB (physical association; JUNB dna). chromatin immunoprecipitation assay, epithelial cell, mammary epithelial cell line, PMID 27751807
BATF interacts with JUNB (physical association). two hybrid, PMID 8954125
BATF2 interacts with JUNB (physical association). coimmunoprecipitation, epithelial cell, embryonic kidney cell line, PMID 21988832
Complex of 10 interactors (physical association). anti tag coimmunoprecipitation, epithelial cell, cervical cancer cell line, PMID 18671972
Complex of 5 interactors (physical association). anti tag coimmunoprecipitation, epithelial cell, cervical cancer cell line, PMID 18671972
ELF1 interacts with JUNB (physical association). anti bait coimmunoprecipitation, T cell, peripheral blood mononuclear cell, PMID 7648395
ITGAX interacts with JUNB (physical association). electrophoretic mobility supershift assay, monocyte, histiocytic lymphoma cell, PMID 12576324
JUNB interacts with SLC11A1 (transcriptional regulation; SLC11A1 dna). pull down, myeloblast, promyelocytic leukemia cell line, PMID 21300803
JUNB physically interacts with CCND1 (physical interaction; CCND1 dna). chromatin immunoprecipitation assays, epithelial cell, colorectal cancer cell line, PMID 17146436
TCL1A interacts with JUNB (physical association). anti tag coimmunoprecipitation, epithelial cell, embryonic kidney cell line, PMID 19064921; affinity chromatography technology, PMID 19064921; anti bait coimmunoprecipitation, PMID 19064921